MNXR158445: HMR 1753

Reaction: 3alpha,7alpha,24-trihydroxy-5beta-cholestan-26-oic acid (MNXM36915) [side 1] = 3alpha,7alpha,24-trihydroxy-5beta-cholestan-26-oic acid (MNXM36915) [side 2]
Mass and charge balanced. Transport between compartments.
Compounds:
- 3alpha,7alpha,24-trihydroxy-5beta-cholestan-26-oic acid (MNXM36915; chebi:48736), C27H46O5, charge 0, SMILES CC(C(=O)O)C(O)CC[C@@H](C)[C@H]1CC[C@H]2[C@@H]3[C@H](O)C[C@@H]4C[C@H](O)CC[C@]4(C)[C@H]3CC[C@]12C

The same reaction in each source database:
- BiGG HMR_1753 (HMR 1753): 3,7,24THCA [cytosol] = 3,7,24THCA [mitochondrion]
- VMH HMR_1753: 3,7,24THCA [mitochondrion] => 3,7,24THCA [cytosol]
